ZNF131 (zinc finger and BTB domain containing 35)
Homo sapiens, CollecTRI2

Regulator class: DNA-binding transcription factor
Content: signed links from curated resources and from text mining of abstracts (ExTRI2); counts in brackets are statements of an increase or a decrease

Activated targets (1):
- POLR3G (RNA polymerase III subunit G): ExTRI2; PMID 37894362

Repressed targets (10):
- BAX (BCL2 associated X, apoptosis regulator): ExTRI2; PMID 29750959
- BBC3 (BCL2 binding component 3): ExTRI2; PMID 29750959
- CCND1 (cyclin D1): ExTRI2; PMID 28882591
- CDKN1A (cyclin dependent kinase inhibitor 1A): ExTRI2 (0 up, 2 down); PMID 26136427, 29750959
- ESR1 (estrogen receptor 1): ExTRI2; PMID 23159625
- HAUS5 (HAUS augmin like complex subunit 5): ExTRI2 (1 up, 1 down); PMID 28596487
- KIF7 (kinesin family member 7): ExTRI2; PMID 28596487
- NPHP1 (nephrocystin 1): ExTRI2; PMID 28596487
- TFF1 (trefoil factor 1): ExTRI2; PMID 18847501
- TMEM237 (transmembrane protein 237): ExTRI2; PMID 28596487

Targets with no sign in the literature, given a negative sign by the database's default rules (1):
- APEX1 (apurinic/apyrimidinic endodeoxyribonuclease 1): ExTRI2; PMID 33875645
